Organism: Bos taurus
Type: enzyme
General function: Cell cycle control, cell division, chromosome partitioning

Associated metabolites
trans-Aconitic acid; Zinc

Protein: ZNF48 protein (gene ZNF48, UniProt A6QQT2, BMDBP01737)